Lyz2: innate immunity interactions
Curated in InnateDB. Organism: Mus musculus.

- Lyz2 interacts with Irf8 (physical association; Lyz2 dna). chromatin immunoprecipitation array, macrophage, ascites, PMID 21731497